variediene synthase
Rhea reaction RHEA:78287

Enzyme classification: EC 4.2.3.218, variediene synthase
Equation: (2E,6E,10E)-geranylgeranyl diphosphate = variediene + diphosphate
Left side:
- (2E,6E,10E)-geranylgeranyl diphosphate [2-trans,6-trans,10-trans-geranylgeranyl diphosphate(3−)]: CHEBI:58756; formula C20H33O7P2, charge -3; SMILES CC(C)=CCC/C(C)=C/CC/C(C)=C/CC/C(C)=C/COP(=O)([O-])OP(=O)([O-])[O-]
Right side:
- variediene: CHEBI:177888; formula C20H32, charge 0; SMILES C/C1=C2\C[C@@]3(C)CCC(C)(C)[C@H]3[C@@H]2CC/C(C)=C/CC1
- diphosphate [diphosphate(3−)]: CHEBI:33019; formula HO7P2, charge -3; SMILES O=P([O-])([O-])OP(=O)([O-])O
Reaction SMILES (left to right): CC(C)=CCC/C(C)=C/CC/C(C)=C/CC/C(C)=C/COP(=O)([O-])OP(=O)([O-])[O-]>>[H][C@@]12C(C)(C)CC[C@]1(C)C/C1=C(\C)CC/C=C(\C)CC[C@]12[H].O=P([O-])([O-])OP(=O)([O-])O
Status: approved, chemically balanced.
Cross-references: MetaCyc RXN-24175; KEGG R13234

Enzymes curated in Swiss-Prot (2 proteins, 2 organisms):
- Aspergillus brasiliensis (strain CBS 101740 / IMI 381727 / IBT 21946): AbVS, Variediene synthase (A0A1L9UKS1; physiological direction left-to-right; experimental; PMID:31476106)
- Emericella variicolor (Aspergillus stellatus): EvVS, Variediene synthase (A0A0P0ZD79; physiological direction left-to-right; experimental; PMID:26546087, PMID:40456796)

Literature: PMID:26546087
